# TOP2B (DNA topoisomerase II beta)

Organism: Homo sapiens
Source: PhosphoSitePlus regulatory sites

Modified sites with a known effect (2):
- S1130 phosphorylation: HDDSSSDsGTPSGPD | domain DNA_topoisoIV | function: protein degradation; molecular association, regulation; ubiquitination | process: carcinogenesis, induced | protein binding: BTRC (induced) | PMID 32015321
- S1134 phosphorylation: SSDSGTPsGPDFNYI | domain DNA_topoisoIV | function: protein degradation; molecular association, regulation; ubiquitination | process: carcinogenesis, induced | protein binding: BTRC (induced) | PMID 32015321

Protein type: Cell development/differentiation; DNA-binding; EC 5.99.1.3; Motility/polarity/chemotaxis; Nucleolus; Topoisomerase
UniProt: Q02880-2
